EC 2.3.1.51: 1-acylglycerol-3-phosphate O-acyltransferase (BRENDA) (part 3 of 6)

Gale, S.E.; Frolov, A.; Han, X.; Bickel, P.E.; Cao, L.; Bowcock, A.; Schaffer, J.E.; Ory, D.S. A regulatory role for 1-acylglycerol-3-phosphate-O-acyltransferase 2 in adipocyte differentiation (2006), J. Biol. Chem., 281, 11082-11089.
Organisms: Homo sapiens
Protein: AGPAT2 (O15120) (AGPAT2; gene AGPAT2)
Natural substrates and products: acyl-CoA + 1-acyl-sn-glycerol 3-phosphate -> CoA + 1,2-diacyl-sn-glycerol 3-phosphate (AGPAT2 catalyzes acylation of lysophosphatidic acid to phosphatidic acid, a precursor for both triacylglycerol and phospholipid synthesis, isozyme AGPAT2 plays a regulatory role in adipocyte differentiation)
Substrates and products: acyl-CoA + 1-acyl-sn-glycerol 3-phosphate -> CoA + 1,2-diacyl-sn-glycerol 3-phosphate
Localisation: endoplasmic reticulum (AGPAT2 is an integral membrane protein); microsome
Source tissue: adipocyte (isozyme AGPAT2); OP-9 cell
Variants: small interference RNA-mediated knockdown of AGPAT2 expression in OP-9 cells prevents appropriate early induction of C/EBPbeta and PPARgamma, key transcriptional activators of the adipogenic program, and delays expression of multiple adipocyte-related genes
Cloning: gene AGPAT2, expression of C-terminally HA-tagged AGPAT2 in CHO-K1 cells
Purification: recombinant enzyme partially from CHO-K1 cell microsomes
Names used: 1-acylglycerol-3-phosphate-O-acyltransferase; AGPAT

Lu, B.; Jiang, Y.J.; Man, M.Q.; Brown, B.; Elias, P.M.; Feingold, K.R. Expression and regulation of 1-acyl-sn-glycerol- 3-phosphate acyltransferases in the epidermis (2005), J. Lipid Res., 46, 2448-2457.
Organisms: Mus musculus
Protein: isozymes AGPAT1,2,3, and 5
Natural substrates and products: acyl-CoA + 1-acyl-sn-glycerol 3-phosphate -> CoA + 1,2-diacyl-sn-glycerol 3-phosphate (the expression of AGPATs is linked to skin barrier requirements)
Substrates and products: acyl-CoA + 1-acyl-sn-glycerol 3-phosphate -> CoA + 1,2-diacyl-sn-glycerol 3-phosphate
Activators (+): isozyme AGPAT2 and AGPAT5 expression increase in parallel with both an increase in enzyme activity and permeability barrier formation late in rat epidermal development, acute permeability barrier disruption, by tape-stripping, leads to rapidly increased expression of isozymes AGPAT 1, 2, and 3, reversible by occlusion
Source tissue: epidermis (isozyme AGPAT2 and AGPAT5 expression increase in parallel with both an increase in enzyme activity and permeability barrier formation late in rat epidermal development, acute permeability barrier disruption leads to rapidly increased expression of isozymes AGPAT 1, 2, and 3)
Names used: 1-acyl-sn-glycerol-3-phosphate acyltransferase; AGPAT

Soerensen, B.M.; Furukawa-Stoffer, T.L.; Marshall, K.S.; Page, E.K.; Mir, Z.; Forster, R.J.; Weselake, R.J. Storage lipid accumulation and acyltransferase action in developing flaxseed (2005), Lipids, 40, 1043-1049.
Organisms: Linum usitatissimum
Protein: cvs. AC Emerson and Vimy
Natural substrates and products: acyl-CoA + 1-acyl-sn-glycerol 3-phosphate -> CoA + 1,2-diacyl-sn-glycerol 3-phosphate (the enzyme catalyzes the second acylations in the glycerol-3-phosphate pathway)
Substrates and products: acyl-CoA + 1-acyl-sn-glycerol 3-phosphate -> CoA + 1,2-diacyl-sn-glycerol 3-phosphate (the preferred substrate of LPAAT is 18:2-CoA); developmental and substrate specificity, overview; oleoyl-CoA + lysophosphatidic acid -> CoA + 1,2-diacyl-sn-glycerol 3-phosphate
Metals and ions: Mg2+
Specific activity: lipid content and fatty acid composition of triacylglycerols during seed development, overview
Localisation: microsome
Source tissue: embryo; seed (developmenting, maximal activity at 8-14 days after flowering during rapid lipid accumulation, overview)
pH optimum: 7.4 (assay at)
Temperature optimum: 30 °C (assay at)
Purification: native enzyme partially by microsome preparation
Names used: LPAAT; lysophosphatidic acid acyltransferase

Kim, H.U.; Li, Y.; Huang, A.H. Ubiquitous and endoplasmic reticulum-located lysophosphatidyl acyltransferase, LPAT2, is essential for female but not male gametophyte development in Arabidopsis (2005), Plant Cell, 17, 1073-1089.
Organisms: Arabidopsis thaliana
Protein: LPAT1 (Q8GXU8), LPAT4 (Q8L4Y2), LPAT2 (Q8LG50), LPAT5 (Q9LHN4), LPAT3 (Q9SYC8) (LPAT1 (Q8GXU8): LPAT1; gene LPAT1; LPAT4 (Q8L4Y2): LPAT4; gene LPAT4; LPAT2 (Q8LG50): LPAT2; gene LPAT2; LPAT5 (Q9LHN4): LPAT5; gene LPAT5; LPAT3 (Q9SYC8): LPAT3; gene LPAT3)
Natural substrates and products: the endoplasmic reticulum-located LPAT2 is essential for female but not male gametophyte development in Arabidopsis thaliana, LPAT2 co-localizes with calreticulin in the endoplasmic reticulum
Localisation: cytosol (LPAT1); cytosol (LPAT3); cytosol (LPAT4); cytosol (LPAT5); endoplasmic reticulum (LPAT2, co-localizes with calreticulin in the endoplasmic reticulum)
Source tissue: callus; flower; gametophyte (the endoplasmic reticulum-located LPAT2 is essential for female but not male gametophyte development in Arabidopsis thaliana); leaf; LPAT2 is expressed ubiquitously in diverse tissues, tissue-specific expression levels, overview; pollen (LPAT2 predominantly); root; silique
Variants: identification of a null allele lpat2 having a T-DNA inserted into LPAT2, the heterozygous mutant LPAT2/lpat2 has a minimal altered vegetative phenotype but produces shorter siliques that contain normal seeds and remnants of aborted ovules in a 1:1 ratio, overview, lpat2 causes lethality in the female gametophyte but not the male gametophyte, which has the redundant LPAT3, that complements, phenotypes, overview; LPAT3-cDNA functionally complements the lpat2 LPAT2 mutant strain in part in heterozygous LPAT2/lpat2 and homozygous lpat2/lpat2 mutants, overview
Cloning: gene LPAT1, genetic structure, phylogenetic tree; gene LPAT2, genetic structure, LPAT2-cDNA driven by an LPAT2 promoter functionally complements insertion mutant lpat2 in transformed heterozygous mutants to produce the lpat2/lpat2 genotype, overview, phylogenetic tree, functional expression in Saccharomyces cerevisiae, genotyping; gene LPAT3, genetic structure, phylogenetic tree, functional expression in Saccharomyces cerevisiae, genotyping; gene LPAT4, genetic structure, phylogenetic tree, expression in Saccharomyces cerevisiae results in an inactive enzyme; gene LPAT5, genetic structure, phylogenetic tree, expression in Saccharomyces cerevisiae results in an inactive enzyme
Names used: endoplasmic reticulum-located LPAT; ER-located LPAT; LPA acyltransferase; LPAT; lysophosphatidyl acyltransferase

Yamashita, A.; Nakanishi, H.; Suzuki, H.; Kamata, R.; Tanaka, K.; Waku, K.; Sugiura, T. Topology of acyltransferase motifs and substrate specificity and accessibility in 1-acyl-sn-glycero-3-phosphate acyltransferase 1 (2007), Biochim. Biophys. Acta, 1771, 1202-1215.
Organisms: Homo sapiens
Protein: AGPAT1 (Q99943)
Natural substrates and products: acyl-CoA + 1-acyl-sn-glycerol 3-phosphate -> CoA + 1,2-diacyl-sn-glycerol 3-phosphate
Substrates and products: acyl-CoA + 1-acyl-sn-glycerol 3-phosphate -> CoA + 1,2-diacyl-sn-glycerol 3-phosphate (acylation of lysophosphatidic acid to phosphatidic acid, precursor for triacylglycerol and phospholipid synthesis); palmitoyl-CoA + 1-acyl-sn-glycerol 3-phosphate -> CoA + 1-acyl-2-palmitoyl-sn-glycerol 3-phosphate (acyltransferase motifs I-IV analyzed by sidechain modification, substrate accessibility to the catalytic domain analyzed by competition assay)
KM: 0.0036 mM for palmitoyl-CoA (R149K, mutant of human AGPAT1); 0.0036 mM for palmitoyl-CoA (T180S, mutant of human AGPAT1); 0.004 mM for palmitoyl-CoA (human AGPAT1); 0.0053 mM for 1-acyl-sn-glycerol 3-phosphate (I208A, mutant of human AGPAT1); 0.0054 mM for 1-acyl-sn-glycerol 3-phosphate (P207L, mutant of human AGPAT1); 0.0064 mM for 1-acyl-sn-glycerol 3-phosphate (human AGPAT1); 0.0075 mM for palmitoyl-CoA (I208A, mutant of human AGPAT1); 0.0083 mM for palmitoyl-CoA (P207L, mutant of human AGPAT1); 0.024 mM for 1-acyl-sn-glycerol 3-phosphate (T180S, mutant of human AGPAT1); 0.0342 mM for 1-acyl-sn-glycerol 3-phosphate (R149K, mutant of human AGPAT1)
Specific activity: topology of motifs I and III confirmed by experiments with recombinant AGPAT1, catalytic roles of highly conserved residues in the four acyltransferase motifs analyzed by site-directed mutagenesis, sidechain modification of His104, Asp109, Phe146, Arg149, Glu178, Gly179, Thr180, Arg181 and Ile208 shows motif importance for catalysis, substrate accessibility to the catalytic domain analyzed by competition assay, catalytic domain not accessed by lysophosphatidic acid (LPA) with fatty acid chains shorter than 10 carbons, hydrophobicity of lysophosphatidic acid important, catalytic domain accessed by short chain acyl-CoAs but not as second substrate, motifs II and III involved in binding of lysophosphatidic acid, motifs I and IV involved in binding of acyl-CoA
Source tissue: brain (cDNA library)
Variants: I208A (mutant of human AGPAT1); P207L (mutant of human AGPAT1); R149K (mutant of human AGPAT1); T180S (mutant of human AGPAT1)
Temperature optimum: 30 °C (activity assay at)
Cloning: expressed in Baculovirus-Sf9 insect cells, pESC-URA yeast expression vector with a c-myc-epitope, transformation into Escherichia coli after site-directed mutagenesis
Purification: gel filtration, wild-type and mutant protein
Names used: 1-acyl-sn-glycero-3-phosphate acyltransferase 1; AGPAT1; lysophosphatidic acid acyltransferase

Benghezal, M.; Roubaty, C.; Veepuri, V.; Knudsen, J.; Conzelmann, A. SLC1 and SLC4 encode partially redundant acyl-coenzyme A 1-acylglycerol-3-phosphate O-acyltransferases of budding yeast (2007), J. Biol. Chem., 282, 30845-30855.
Organisms: Saccharomyces cerevisiae
Protein: SLC1 (P33333), ALE1 (Q08548) (SLC1 (P33333): 16 strains, genotypes listed; ALE1 (Q08548): 16 strains, genotypes listed)
Natural substrates and products: acyl-CoA + 1-acyl-sn-glycerol 3-phosphate -> CoA + 1,2-diacyl-sn-glycerol 3-phosphate (acyltranferase activity by Slc1p and Slc4p); acyl-CoA + 1-acyl-sn-glycerol 3-phosphate -> CoA + 1,2-diacyl-sn-glycerol 3-phosphate (Slc1p and Slc4p both active as acyltransferases, involved in fatty acid exchange of mature glycerophospholipids)
Substrates and products: acyl-CoA + 1-acyl-sn-glycerol 3-phosphate -> CoA + 1,2-diacyl-sn-glycerol 3-phosphate (glycerophospholipid profile similar between Slc1p and Slc4p)
Specific activity: deletion of Slc1p alone not lethal, microsomal enzyme activity not completely lost, evidence for additional enzyme activity, comparison between Slc1p with Slc4p, single mutants of Slc1p and Slc4p generated, double mutant of Slc1p and Slc4p lethal, same glycerophospholipid profiles but different lipid profiles between Slc1p and Slc4p, both enzymes able to use endogenous lysoglycerophospholipids as substrates, substrate specificity between Slc1p and Slc4p different or access to different lysoglycerophospholipid substrates because of a different subcellular location, Slc1p and Slc4p are both active as acyltransferases and are also involved in fatty acid exchange at the sn-2-position of mature glycerophospholipids; microsomal enzyme activity not completely lost by deletion of Slc1p, evidence for additional enzyme activity, SLC4 gene encodes second enzmye indicated by lethality of double mutants of Slc1p and Slc4p, same glycerophospholipid profile but different lipid profiles between Slc1p and Slc4p, different substrate specificity between Slc1p and Slc4p or access to different lysoglycerophospholipid substrates because of a different subcellular location
Localisation: membrane; microsome
Source tissue: cell culture
Molecular weight: 61180 Da (partially purified Slc1p, SDS-PAGE, Western Blot)
pH optimum: 7.5 (activity assay at)
Cloning: expressed in Escherichia coli strain HB101, transformed into Saccharomyces cerevisiae, strains, plasmids and sources of parent vectors listed
Purification: partially purified, gel filtration
Names used: 1-acylglycerol 3-phosphate O-acyltransferase; Slc1p; Slc4p

Ghosh, A.K.; Ramakrishnan, G.; Chandramohan, C.; Rajasekharan, R. CGI-58, the causative gene for Chanarin-Dorfman syndrome, mediates acylation of lysophosphatidic acid (2008), J. Biol. Chem., 283, 24525-24533.
Organisms: Homo sapiens
Natural substrates and products: acyl-CoA + 1-acyl-sn-glycerol 3-phosphate -> CoA + 1,2-diacyl-sn-glycerol 3-phosphate
Substrates and products: acyl-CoA + 1-acyl-sn-glycerol 3-phosphate -> CoA + 1,2-diacyl-sn-glycerol 3-phosphate (substrate preference analyzed, assays performed with different acyl donors); oleoyl-CoA + 1-oleoyl-sn-glycerol-3-phosphate -> CoA + 1,2-dioleoyl-sn-glycerol 3-phosphate (substrate preference higher for oleoyl-CoA than for palmitoyl-CoA and stearoyl-CoA); palmitoyl-CoA + 1-acyl-sn-glycerol 3-phosphate -> CoA + 1-acyl-2-palmitoyl-sn-glycerol 3-phosphate
Inhibitors (-): lysophosphatidylcholine (inhibits 68% of the enzyme activity at 30 microM); Phospholipids (activity inhibited by high concentrations of)
KM: 0.012 mM for palmitoyl-CoA (stearoyl-CoA as an acyl donor reveals only 33% of the activity observed under the standard assay conditions); 0.014 mM for oleoyl-CoA
Localisation: cytosol (white adipose tissue of mice, precise role of cgi-58 protein in the cytoplasm unknown); lipid droplet (white adipose tissue of mice); membrane (more than 60% of total activity associated with membranes in white adipose tissue)
Source tissue: white adipose tissue (physiological significance analyzed in white adipose tissue of mice, soluble lysophosphatidic acid acyltransferase activity, existence of an alternate cytosolic phosphatidic acid biosynthetic pathway)
Variants: E260K (site-directed mutagenesis, mutation found in Chanarin-Dorfman syndrome patients, mutation without significant effect on acyltransferase activity); Q130P (site-directed mutagenesis, mutation found in Chanarin-Dorfman syndrome patients, mutation without significant effect on acyltransferase activity)
Molecular weight: 45 kDa protein in Western Blot and mass spectrometry analysis, subcellular fractions of white adipose tissue
Temperature optimum: 30 °C (activity assay at)
Cloning: overexpressed in Escherichia coli BL21 (DE3), pCMV-SPORT6 vector, overexpressed in Saccharomyces cerevisiae, pYES2 vector
Purification: gel filtration and SDS-PAGE, recombinant protein, mutant and wild-type
Names used: cgi-58 protein; lysophosphatidic acid ayltransferase

Ghosh, A.K.; Ramakrishnan, G.; Rajasekharan, R. YLR099C (ICT1) encodes a soluble Acyl-CoA-dependent lysophosphatidic acid acyltransferase responsible for enhanced phospholipid synthesis on organic solvent stress in Saccharomyces cerevisiae (2008), J. Biol. Chem., 283, 9768-9775.
Organisms: Saccharomyces cerevisiae
Protein: BY4741 and deletion mutant strain of ICT1 protein in BY4741-background
Natural substrates and products: acyl-CoA + 1-acyl-sn-glycerol 3-phosphate -> CoA + 1,2-diacyl-sn-glycerol 3-phosphate
Substrates and products: oleoyl-CoA + 1-oleoyl-sn-glycerol-3-phosphate -> CoA + 1,2-dioleoyl-sn-glycerol 3-phosphate (substrate preference higher for oleoyl-CoA than for palmitoyl-CoA and stearoyl-CoA); palmitoyl-CoA + 1-acyl-sn-glycerol 3-phosphate -> CoA + 1-acyl-2-palmitoyl-sn-glycerol 3-phosphate (substrate preference lower than for oleoyl-CoA)
Specific activity: absence of transmembrane domains, presence of hydrolase/acyltransferase domain with a distinct lipid-binding motif and a lysophospholipase domain, reduced phosphatidic acid in mutants suggests a role in phosphatidic acid biosynthesis, overexpression shows increase in phosphatidic acid and other phospholipids on organic solvent exposure, recombinant protein acylates lysophosphatidic acid, substrate preference analyzed, nearly no activity with lysophospholipids such as lysophosphatidylcholine (LPC), lysophosphatidylethanolamine (LPE), and lysophosphatidylserine (LPS)
Source tissue: cell culture
Temperature optimum: 30 °C (activity assay at)
Cloning: expressed in Escherichia coli, overexpression in Saccharomyces cerevisiae, expression plasmid pPS189
Purification: gel filtration and SDS-PAGE, recombinant protein
Names used: ICT1 protein; lysophosphatidic acid ayltransferase; oleoyl-CoA lysophosphatidic acid acyltransferase

Agarwal, A.K.; Sukumaran, S.; Bartz, R.; Barnes, R.I.; Garg, A. Functional characterization of human 1-acylglycerol-3-phosphate-O-acyltransferase isoform 9: cloning, tissue distribution, gene structure, and enzymatic activity (2007), J. Endocrinol., 193, 445-457.
Organisms: Homo sapiens
Protein: LPCAT1 (Q8NF37)
Natural substrates and products: acyl-CoA + 1-acyl-sn-glycerol 3-phosphate -> CoA + 1,2-diacyl-sn-glycerol 3-phosphate (activity and expression pattern of AGPAT9 in lung and spleen implicates role in the biosynthesis of phospholipids and triglycerides in these tissues)
Substrates and products: acyl-CoA + 1-acyl-sn-glycerol 3-phosphate -> CoA + 1,2-diacyl-sn-glycerol 3-phosphate (cloning and characterization of isoform AGPAT9)
Specific activity: overexpression shows 1-acyl-sn-glycero-3-phosphate acyltransferase activity but no lysophosphatidylcholine acyltransferase activity, acyl-CoA specificity and specificity of lysophosphatidic acids (LPAs) listed, substitution of asparagine with proline in the NHX4D motif and arginine with cysteine in the EGTR motif, mutant retains enzyme activity, model proposed in which a hydrophobic pocket in 1-acyl-sn-glycero-3-phosphate acyltransferase 9 accommodates fatty acyl chains of both substrates in proper orientation, whereas the HX4D motif participates in catalysis
Localisation: endoplasmic reticulum (same domain as AGPAT1)
Source tissue: adipose tissue (expressed in); leukocyte (expressed in); lung (high expression in); placenta (expressed in); spleen (high expression in)
Cloning: expressed in Escherichia coli, plasmids pCR2.1, pDrive, pcDNA 3.1(C)neo, construction of the wild-type fusion protein with GFP, overexpression in CHO-cells, coexpression in CHO-cells with AGPAT1
Names used: 1-acyl-sn-glycero-3-phosphate acyltransferase 9; AGPAT9

Schmidt, J.A.; Brown, W.J. Lysophosphatidic acid acyltransferase 3 regulates Golgi complex structure and function (2009), J. Cell Biol., 186, 211-218.
Organisms: Homo sapiens
Natural substrates and products: LPAAT3 regulates Golgi membrane tubule formation, trafficking, and structure by altering phospholipids and lysophospholipids. LPAAT3 alters ERGIC-53 distribution, a p58 receptor which is a lectin receptor that traffics between the cis-Golgi and the endoplasmic reticulum
Inhibitors (-): CI-976 (inhibits LPAAT and stimulates Golgi tubules)
Function: physiological function (LPAAT3 regulates Golgi complex structure and function, overview)
Localisation: Golgi membrane (integral enzyme)
Variants: overexpression of LPAAT3 in HeLa cells significantly inhibits the formation of Golgi membrane tubules in vivo and in vitro. Anterograde and retrograde protein trafficking is slower in cells overexpressing LPAAT3 and accelerated in cells with expression reduced by siRNA, LPAAT3 knockdown leads to Golgi fragmentation, overview
Cloning: stable functional expression of GFP-tagged LPAAT3 in HeLa cells and in Rattus norvegicus hepatocytes with localization in the Golgi membranes
Names used: AGPAT3; LPAAT3; lysophosphatidic acid acyltransferase 3; lysophosphatidic acidspecific acyltransferase

Basconcillo, L.; Zaheer, R.; Finan, T.; McCarry, B. A shotgun lipidomics study of a putative lysophosphatidic acid acyl transferase (PlsC) in Sinorhizobium meliloti (2009), J. Chromatogr. B, 877, 2873-2882.
Organisms: Sinorhizobium meliloti
Protein: gene plsC or SMc00714, strain RmP110
Natural substrates and products: fatty acid and phospholipid profiles, overview
Variants: construction of a PlsC knockout mutant, which shows 25fold decreased phosphatidylglycerols 18:1/16:0 ratio, phospholipid composition of mutant relative to wild-type cells, overview
Cloning: gene plsC, subcloning in Escherichia coli strain DH5alpha
Names used: lysophosphatidic acid acyl transferase; PlsC; SMc00714 protein

Yuki, K.; Shindou, H.; Hishikawa, D.; Shimizu, T. Characterization of mouse lysophosphatidic acid acyltransferase 3: an enzyme with dual functions in the testis (2009), J. Lipid Res., 50, 860-869.
Organisms: Mus musculus, Mus musculus C57/BL6J
Protein: Agpat3 (C4B4E7) (C57BL/6J mice) [Mus musculus, Mus musculus C57/BL6J]
Natural substrates and products: acyl-CoA + 1-acyl-sn-glycerol 3-phosphate -> CoA + 1,2-diacyl-sn-glycerol 3-phosphate [Mus musculus, Mus musculus C57/BL6J]; arachidonoyl-CoA + 1-acyl-sn-glycerol 3-phosphate -> CoA + 1-acyl-2-arachidonoyl-sn-glycerol 3-phosphate [Mus musculus, Mus musculus C57/BL6J]; mouse LPAAT3, previously known as mouse AGPAT3, possesses strong LPAAT activity and modest lysophosphatidylinositol acyltransferase activity with a clear preference for arachidonoyl-CoA as a donor, overview [Mus musculus, Mus musculus C57/BL6J]
Substrates and products: acyl-CoA + 1-acyl-sn-glycerol 3-phosphate -> CoA + 1,2-diacyl-sn-glycerol 3-phosphate (preferred donor substrate is arachidonoyl-CoA, no activity with oleoyl-CoA, strong activity with arachidonoyl-CoA and palmitoyl-lysophosphatidic acid, stearoyl-lysophosphatidic acid, oleoyl-lysophosphatidic acid, and octadecenyl-lysophosphatidic acid as acceptors) [Mus musculus, Mus musculus C57/BL6J]; arachidonoyl-CoA + 1-octadecenyl-2-lysophosphatidylinositol -> CoA + 1-octadecenyl-2-arachidonoylphosphatidylinositol [Mus musculus]; arachidonoyl-CoA + 1-oleoyl-2-lysophosphatidylcholine -> CoA + 1-oleoyl-2-arachidonoylphosphatidylcholine [Mus musculus]; arachidonoyl-CoA + 1-palmitoyl-2-lysophosphatidylinositol -> CoA + 1-palmitoyl-2-arachidonoylphosphatidylinositol [Mus musculus]; arachidonoyl-CoA + 1-stearoyl-2-lysophosphatidic acid -> CoA + 1-stearoyl-2-arachidonoyl-sn-glycerol 3-phosphate [Mus musculus]; substrate specificity, overview [Mus musculus, Mus musculus C57/BL6J]
Specific activity: substrate specificity, overview [Mus musculus]
Function: metabolism (the enzyme provides an an alternative important possibility to produce phosphatidylinositol in the testis) [Mus musculus]
Expression: up-regulated (expression of the enzyme in the testis increases significantly in an age-dependent manner, which is regulated by induction through beta-estradiol, in TM4 cells) [Mus musculus]
Localisation: endoplasmic reticulum [Mus musculus]; subcellular distribution of LPAAT3, overview [Mus musculus]
Source tissue: adipose tissue (low expression level) [Mus musculus]; epididymis (low expression level) [Mus musculus]; heart (low expression level) [Mus musculus]; kidney (low expression level) [Mus musculus]; tissue distribution of LPAAT3 expression, overview [Mus musculus]; testis (high expression level, expression of the enzyme in the testis increases significantly in an age-dependent manner) [Mus musculus]; TM-4 cell (testicular cell line) [Mus musculus]
Subunits: x * 43300, about, sequence calculation, x * 37000, about, recombinant FLAg-tagged enzyme, SDS-PAGE [Mus musculus]
Molecular weight: 37000 Da (x * 43300, about, sequence calculation, x * 37000, about, recombinant FLAg-tagged enzyme, SDS-PAGE) [Mus musculus]; 43300 Da (x * 43300, about, sequence calculation, x * 37000, about, recombinant FLAg-tagged enzyme, SDS-PAGE) [Mus musculus]
pH optimum: 7.4 (assay at) [Mus musculus]
Temperature optimum: 37 °C (assay at) [Mus musculus]
Cloning: LPAAT3, phylogenetic analysis, expression of the FLAG-tagged enzyme in CHO-K1 cells [Mus musculus]
Names used: AGPAT3 [Mus musculus]; LPAAT3 [Mus musculus]; lysophosphatidic acid acyltransferase 3 [Mus musculus]; the enzyme belongs to the 1-acylglycerol-3-phosphate O-acyltransferase, AGPAT, family [Mus musculus]

Montero-Moran, G.; Caviglia, J.M.; McMahon, D.; Rothenberg, A.; Subramanian, V.; Xu, Z.; Lara-Gonzalez, S.; Storch, J.; Carman, G.M.; Brasaemle, D.L. CGI-58/ABHD5 is a coenzyme A-dependent lysophosphatidic acid acyltransferase (2009), J. Lipid Res., 51, 709-719.
Organisms: Homo sapiens, Mus musculus
Protein: Abhd5 (Q9DBL9) [Mus musculus]
Natural substrates and products: acyl-CoA + 1-acyl-sn-glycerol 3-phosphate -> CoA + 1,2-diacyl-sn-glycerol 3-phosphate (i.e. lysophosphatidic acid; product: i.e. phosphatidic acid) [Mus musculus]; CGI-58 is a CoA-dependent lysophosphatidic acid acyltransferase that channels fatty acids released from the hydrolysis of stored triacylglycerols into phospholipids, overview [Mus musculus, Homo sapiens]
Substrates and products: acyl-CoA + 1-acyl-sn-glycerol 3-phosphate -> CoA + 1,2-diacyl-sn-glycerol 3-phosphate (i.e. lysophosphatidic acid, the recombinant CGI-58 shows preference for arachidonoyl-CoA and oleoyl-CoA, and slight preference for 1-oleoyl lysophosphatidic acid over 1-palmitoyl, 1-stearoyl, or 1-arachidonoyl lysophosphatidic acid; product: i.e. phosphatidic acid) [Mus musculus]; arachidonoyl-CoA + 1-arachidonoyl-2-lyso-sn-phosphatidylcholine -> CoA + 1,2-diarachidonoyl-sn-phosphatidylcholine [Mus musculus]; arachidonoyl-CoA + 1-arachidonoyl-sn-glycerol 3-phosphate -> CoA + 1,2-diarachidonoyl-sn-glycerol 3-phosphate (slight preference for 1-oleoyl lysophosphatidic acid over 1-palmitoyl, 1-stearoyl, or 1-arachidonoyl lysophosphatidic acid) [Mus musculus]; arachidonoyl-CoA + 1-oleoyl-sn-glycerol 3-phosphate -> CoA + 1-oleoyl-2-arachidonoyl-sn-glycerol 3-phosphate (and oleoyl-CoA, preferred substrates) [Mus musculus]; arachidonoyl-CoA + 1-oleoyl-sn-lysophosphatidylcholine -> CoA + 1-oleoyl-2-arachidonoylphosphatidylcholine [Mus musculus]; arachidonoyl-CoA + 1-palmitoyl-sn-glycerol 3-phosphate -> CoA + 1-palmitoyl-2-arachidonoyl-sn-glycerol 3-phosphate (slight preference for 1-oleoyl lysophosphatidic acid over 1-palmitoyl, 1-stearoyl, or 1-arachidonoyl lysophosphatidic acid) [Mus musculus]; arachidonoyl-CoA + 1-palmitoyl-sn-lysophosphatidylcholine -> CoA + 1-palmitoyl-2-arachidonoylphosphatidylcholine [Mus musculus]; arachidonoyl-CoA + 1-stearoyl-sn-glycerol 3-phosphate -> CoA + 1-oleoyl-2-stearoyl-sn-glycerol 3-phosphate (slight preference for 1-oleoyl lysophosphatidic acid over 1-palmitoyl, 1-stearoyl, or 1-arachidonoyl lysophosphatidic acid) [Mus musculus]; arachidonoyl-CoA + 1-stearoyl-sn-lysophosphatidylcholine -> CoA + 1-stearoyl-2-arachidonoyl-sn-glycerol 3-phosphocholine [Mus musculus]; the CGI-58 carboxyl terminus includes a highly conserved consensus sequence, HXXXXD, required for acyltransferase activity [Homo sapiens]; the recombinant CoA-dependent His-tagged CGI-58 is active with lysophosphatidic acid, but not with other lysophospholipid or neutral glycerolipid acceptors [Mus musculus]; oleoyl-CoA + 1-arachidonoyl-sn-lysophosphatidylcholine -> CoA + 1-arachidonoyl-2-oleoyl-sn-glycero-3-phosphocholine [Mus musculus]; oleoyl-CoA + 1-oleoyl-2-lysophosphatidylcholine -> CoA + 1,2-dioleoyl-sn-glycero-3-phosphocholine [Mus musculus]; oleoyl-CoA + 1-oleoyl-sn-glycerol 3-phosphate -> CoA + 1,2-dioleoyl-sn-glycerol 3-phosphate (and arachidonoyl-CoA, preferred substrates. Slight preference for 1-oleoyl lysophosphatidic acid over 1-palmitoyl, 1-stearoyl, or 1-arachidonoyl lysophosphatidic acid) [Mus musculus]; oleoyl-CoA + 1-palmitoyl-sn-lysophosphatidylcholine -> CoA + 1-palmitoyl-2-oleoyl-sn-glycero-3-phosphocholine [Mus musculus]; oleoyl-CoA + 1-stearoyl-sn-lysophosphatidylcholine -> CoA + 1-stearoyl-2-oleoyl-sn-glycero-3-phosphocholine [Mus musculus]
Inhibitors (-): CaCl2 (1 microM, 60% inhibition. Addition of EDTA restores activity) [Mus musculus]; MgCl2 (1 microM, 35% inhibition. Addition of EDTA restores activity) [Mus musculus]; Triton X-100 (0.4 mM, inhibition) [Mus musculus]
KM: 0.0048 mM for oleoyl-CoA (pH 7.5, 30°C) [Mus musculus]; 0.018 mM for 1-oleoyl-sn-glycerol 3-phosphate (pH 7.5, 30°C) [Mus musculus]
Function: malfunction (mutations in human CGI-58/ABHD5 cause Chanarin-Dorfman syndrome, characterized by excessive storage of triacylglycerol in tissues) [Homo sapiens]; physiological function (expression of isoform CGI-58 in fibroblasts from humans with Chanarin-Dorfman increases the incorporation of fatty acids released from the lipolysis of stored triacylglycerols into phospholipids) [Mus musculus]
Variants: recombinant expression of murine CGI-58 in fibroblasts from humans with Chanarin-Dorfman syndrome increases the incorporation of radiolabeled fatty acids released from the lipolysis of stored triacylglycerols into phospholipids [Mus musculus, Homo sapiens]
Subunits: the CGI-58 carboxyl terminus includes a highly conserved consensus sequence, HXXXXD, required for acyltransferase activity [Mus musculus]
pH optimum: 7-8.5 [Mus musculus]
Thermal stability: 47 °C (10 min, 60% loss of activity) [Mus musculus]
Cloning: expression in Escherichia coli [Mus musculus]; expression of active His6-tagged CGI-58 in Escherichia coli [Mus musculus]
Application: medicine (expression of isoform CGI-58 in fibroblasts from humans with Chanarin-Dorfman increases the incorporation of fatty acids released from the lipolysis of stored triacylglycerols into phospholipids) [Mus musculus]
Names used: ABHD5 [Mus musculus]; CGFI-58 [Mus musculus]; CGI-58/ABHD5 [Mus musculus, Homo sapiens]; coenzyme A-dependent lysophosphatidic acid [Mus musculus, Homo sapiens]; the enzyme belongs to the alpha/beta-hydrolase family [Mus musculus, Homo sapiens]

Sukumaran, S.; Barnes, R.I.; Garg, A.; Agarwal, A.K. Functional characterization of the human 1-acylglycerol-3-phosphate-O-acyltransferase isoform 10/glycerol-3-phosphate acyltransferase isoform 3 (2009), J. Mol. Endocrinol., 42, 469-478.
Organisms: Homo sapiens
Substrates and products: substrate specificity of AGPAT10/GPAT3, overview; myristoyl-CoA + 1-oleoyl-sn-glycerol 3-phosphate -> CoA + 1-oleoyl-2-myristoyl-sn-glycerol 3-phosphate (about 25% of the activity with oleoyl-CoA by AGPAT10/GPAT3); oleoyl-CoA + 1-oleoyl-2-lysophosphatidylcholine -> CoA + 1,2-dioleoyl-sn-glycero-3-phosphocholine (about 10% of the activity with 1-oleoyl-2-lysophopshatidic acid by AGPAT10/GPAT3); oleoyl-CoA + 1-oleoyl-2-lysophosphatidylethanolamine -> CoA + 1,2-dioleoyl-sn-glycero-3-phosphoethanolamine (about 10% of the activity with 1-oleoyl-2-lysophopshatidic acid by AGPAT10/GPAT3); oleoyl-CoA + 1-oleoyl-2-lysophosphatidylglycerol -> CoA + 1,2-dioleoyl-sn-glycero-3-phosphate (about 10% of the activity with 1-oleoyl-2-lysophopshatidic acid by AGPAT10/GPAT3); oleoyl-CoA + 1-oleoyl-2-lysophosphatidylinositol -> CoA + 1,2-dioleoyl-sn-phosphatidylinositol (about 10% of the activity with 1-oleoyl-2-lysophopshatidic acid by AGPAT10/GPAT3); oleoyl-CoA + 1-oleoyl-2-lysophosphatidylserine -> CoA + 1,2-dioleoyl-sn-glycerol-3-phospho-L-serine (about 10% of the activity with 1-oleoyl-2-lysophopshatidic acid by AGPAT10/GPAT3); oleoyl-CoA + 1-oleoyl-sn-glycerol 3-phosphate -> CoA + 1,2-dioleoyl-sn-glycerol 3-phosphate (oleoyl-CoA and 1-oleoyl-sn-glycerol 3-phosphate are the preferred substrates of AGPAT10/GPAT3); palmitoyl-CoA + 1-oleoyl-sn-glycerol 3-phosphate -> CoA + 1-oleoyl-2-palmitoyl-sn-glycerol 3-phosphate (about 25% of the activity with oleoyl-CoA by AGPAT10/GPAT3); stearoyl-CoA + 1-oleoyl-sn-glycerol 3-phosphate -> CoA + 1-oleoyl-2-stearoyl-sn-glycerol 3-phosphate (about 25% of the activity with oleoyl-CoA by AGPAT10/GPAT3)
KM: 0.0027 mM for oleoyl-CoA (pH 7.4, 37°C, recombinant AGPAT10/GPAT3); 0.0092 mM for 1-oleoyl-sn-glycerol 3-phosphate (pH 7.4, 37°C, recombinant AGPAT10/GPAT3)
kcat/KM: 22 mM-1 s-1 for oleoyl-CoA (pH 7.4, 37°C, recombinant AGPAT10/GPAT3)
Localisation: endoplasmic reticulum
Source tissue: adipose tissue (high expression level of AGPAT10/GPAT3 and AGPAT6/GPAT4); brain; colon; heart; kidney; leukocyte; liver; lung (high expression level of AGPAT6/GPAT4); tissue distribution of AGPAT10/GPAT3 and AGPAT6/GPAT4 expression, overview; ovary; pancreas (very high expression level of AGPAT6/GPAT4); placenta; prostate gland; skeletal muscle; small intestine; spleen (high expression level of AGPAT6/GPAT4); testis (high expression level of AGPAT10/GPAT3 and AGPAT6/GPAT4); thymus
Variants: generation of stable Huh-7 cells with a knockout for AGPAT2 activity by shRNA-AGPAT2-lentivirus
pH optimum: 7.4 (assay at)
Temperature optimum: 37 °C (assay at)
Cloning: AGPAT10/GPAT3, expression in CHO cells endoplasmic reticulum, and as AGPAT-active enzyme in HEK-293 cells via transfection with an adenoviral vector, overexpression of the AGPAT-active enzyme in Huh-7 cells depleted of endogenous AGPAT activity by shRNA-AGPAT2-lentivirus
Names used: 1-acylglycerol-3-phosphate-O-acyltransferase; 1-acylglycerol-3-phosphate-O-acyltransferase isoform10/glycerol-3-phosphate acyltransferase isoform 3; AGPAT; AGPAT10/GPAT3; AGPAT6/GPAT4